Significant differentially expressed unigenes enriched KEGG pathway analysis by the comparative transcriptomic analysis of Mro-IR knockdown
Involvement of the ovarian-specific Mro-IR in oogonia differentiation and oocyte development in freshwater giant prawn Macrobrachium rosenbergii
. Wen-Ming Ma, et al. Front Endocrinol (Lausanne). 2025;16(NA). PMC12004233, F5

The significant differentially expressed unigenes enriched KEGG pathway analysis by the comparative transcriptomic analysis of Mro-IR knockdown. Several kinds of categories with a higher percentage of upregulated and downregulated transcripts were primarily focused on the pathways of steroid hormone biosynthesis involved ecdysis (A), endocytosis, and nuclear-initiated steroid signaling participated in ovarian development (B), some signaling pathways including insulin and IGF signaling pathway, MAPK signaling pathway and GnRH signaling pathway, related to glycometabolism and proteometabolism (C), and TGF-b signaling pathway and cell cycle (D), respectively. The primary upregulated transcripts (red color frame) and the downregulated transcripts (green color frame) were briefly profiled in the various signaling pathways

Possible Homo sapiens genes, matched automatically to the figure's text: CYP19A1, LDLR, DAB2, EGF, EGFR, EHD2, CBL, MTOR, INSR, INS, GRB2, GNRHR, OCA2, TGFBR1, TGFBR2, SMAD2, SMAD3, MDM2, CCND1
